# Cycloartenol
KEGG compound C01902
Also called: 9beta,19-Cyclo-24-lanosten-3beta-ol

Properties
  Formula: C30H50O
  Exact mass: 426.3862
  Mol weight: 426.72

Reactions
  (S)-2,3-Epoxysqualene <=> Cycloartenol (R03200, EC 5.4.99.8)
  Cycloartenol <=> Zymosterol (R03765)
  S-Adenosyl-L-methionine + Cycloartenol <=> S-Adenosyl-L-homocysteine + (24R)-24-Methylcycloart-25-en-3-beta-ol (R05760)
  Cycloartenol + S-Adenosyl-L-methionine <=> 24-Methylidenecycloartanol + S-Adenosyl-L-homocysteine (R07481, EC 2.1.1.41)
  S-Adenosyl-L-methionine + Cycloartenol <=> S-Adenosyl-L-homocysteine + Cyclolaudenol (R12458, EC 2.1.1.142)

Pathways
  Steroid biosynthesis (map00100)
  Biosynthesis of plant secondary metabolites (map01060)
  Biosynthesis of terpenoids and steroids (map01062)
  Biosynthesis of plant hormones (map01070)
  Metabolic pathways (map01100)
  Biosynthesis of secondary metabolites (map01110)

Modules
  Phytosterol biosynthesis, squalene 2,3-epoxide => campesterol/sitosterol (M00917)

Classification
  Lipids > ST  Sterol lipids > ST01 Sterols > ST0110 Cycloartanols and derivatives
  Phytochemical compounds > Terpenoids > Steroids > Cycloartane

Cross-references
  CAS: 469-38-5
  PubChem: 5012
  ChEBI: 17030
  LIPIDMAPS: LMST01100008
  KNApSAcK: C00003650
  J-GLOBAL: J11.335B
